Organism: Homo sapiens
Source: CollecTRI2
Regulator class: other regulator or complex
Content: signed links from curated resources and from text mining of abstracts (ExTRI2); counts in brackets are statements of an increase or a decrease

Repressed targets (2):
- CCL2 (C-C motif chemokine ligand 2): GOA; PMID 28159925
- IL6 (interleukin 6): GOA; PMID 28159925

Regulator: PRKAR1A (protein kinase cAMP-dependent type I regulatory subunit alpha)
